MNXR174383: endo-(1->4)-beta-xylan 4-xylanohydrolase

Reaction: 1-4-beta-Xylan (MNXM338665) = 1-4-D-xylooligosaccharides (MNXM739295)
Mass and charge balanced.
Compounds:
- 1-4-beta-Xylan (MNXM338665; seedM:cpd21757), C20H32O17*2, charge 0, SMILES [*]O[C@@H]1OC[C@@H](O[C@@H]2OC[C@@H](O[C@@H]3OC[C@@H](O[C@@H]4OC[C@@H](O[*])[C@H](O)[C@H]4O)[C@H](O)[C@H]3O)[C@H](O)[C@H]2O)[C@H](O)[C@H]1O
- 1-4-D-xylooligosaccharides (MNXM739295; seedM:cpd21753), C20H32O17*2, charge 0, SMILES [*]O[C@@H]1OC[C@@H](O[C@@H]2OC[C@@H](O[C@@H]3OC[C@@H](O[C@@H]4OC[C@@H](O[*])[C@H](O)[C@H]4O)[C@H](O)[C@H]3O)[C@H](O)[C@H]2O)[C@H](O)[C@H]1O
EC numbers: 3.2.1.8 (endo-1,4-beta-xylanase)

The same reaction in each source database:
- ModelSEED rxn17994 (endo-(1->4)-beta-xylan 4-xylanohydrolase; 1,4-beta-xylan xylanohydrolase; 3.2.1.8-RXN.c; 4-beta-D-xylan xylanohydrolase; beta-1,4-xylan xylanohydrolase; beta-1,4-xylanase; beta-D-xylanase; beta-xylanase; endo-1,4-beta-D-xylanase; endo-1,4-beta-xylanase; endo-1,4-xylanase; endo-beta-1,4-xylanase; xylanase): 1-4-beta-Xylan = 1-4-D-xylooligosaccharides
- ModelSEED rxn17995 (endo-(1->4)-beta-xylan 4-xylanohydrolase; 1,4-beta-xylan xylanohydrolase; 3.2.1.8-RXN.w; 4-beta-D-xylan xylanohydrolase; beta-1,4-xylan xylanohydrolase; beta-1,4-xylanase; beta-D-xylanase; beta-xylanase; endo-1,4-beta-D-xylanase; endo-1,4-beta-xylanase; endo-1,4-xylanase; endo-beta-1,4-xylanase; xylanase): 1-4-beta-Xylan = 1-4-D-xylooligosaccharides
